Organism: Escherichia coli O45:K1 (strain S88 / ExPEC)

Sub-pathway: oxaloacetate from (S)-malate (quinone route)
Step 1 of 1: Probable malate:quinone oxidoreductase, gene mqo (ECS88_2358), UniProt B7MFC3, EC 1.1.5.4
  (S)-malate + a quinone = a quinol + oxaloacetate [RHEA:46012]
  Cofactors: FAD
  Evidence for the pathway: by sequence model

Pathway: tricarboxylic acid cycle (carbohydrate metabolism) in Escherichia coli O45:K1 (strain S88 / ExPEC).
